Organism: Corynebacterium urealyticum (strain ATCC 43042 / DSM 7109)

Sub-pathway: (S)-tetrahydrodipicolinate from L-aspartate
Step 3 of 4: 4-hydroxy-tetrahydrodipicolinate synthase, gene dapA (cu0862), UniProt B1VDC4, EC 4.3.3.7
  L-aspartate 4-semialdehyde + pyruvate = (2S,4S)-4-hydroxy-2,3,4,5-tetrahydrodipicolinate + H2O + H(+) [RHEA:34171]
  Location: Cytoplasm
  Function: Catalyzes the condensation of (S)-aspartate-beta-semialdehyde [(S)-ASA] and pyruvate to 4-hydroxy-tetrahydrodipicolinate (HTPA).
  Evidence for the pathway: by sequence model
Step 4 of 4: 4-hydroxy-tetrahydrodipicolinate reductase, gene dapB (cu0860), UniProt B1VDC2, EC 1.17.1.8
  (S)-2,3,4,5-tetrahydrodipicolinate + NAD(+) + H2O = (2S,4S)-4-hydroxy-2,3,4,5-tetrahydrodipicolinate + NADH + H(+) [RHEA:35323]
  (S)-2,3,4,5-tetrahydrodipicolinate + NADP(+) + H2O = (2S,4S)-4-hydroxy-2,3,4,5-tetrahydrodipicolinate + NADPH + H(+) [RHEA:35331]
  Location: Cytoplasm
  Function: Catalyzes the conversion of 4-hydroxy-tetrahydrodipicolinate (HTPA) to tetrahydrodipicolinate.
  Evidence for the pathway: by sequence model

Pathway: L-lysine biosynthesis via DAP pathway (amino-acid biosynthesis) in Corynebacterium urealyticum (strain ATCC 43042 / DSM 7109).
